# hsa-miR-2110

Organism: Homo sapiens
Source: miRTarBase
Content: experimentally tested microRNA to target interactions; genes are those of the organism named

Weak evidence from CLASH, PMID 23622248 (4):
BRD4, CCDC186, FASN, NCOR2

Weak evidence from HITS-CLIP, PMID 19536157 (6):
- GPR26 (G protein-coupled receptor 26)
- NKIRAS2 (NFKB inhibitor interacting Ras like 2)
- INSIG2 (insulin induced gene 2)
- CACNB2 (calcium voltage-gated channel auxiliary subunit beta 2)
- HLX (H2.0 like homeobox)
- ZNF281 (zinc finger protein 281)

Weak evidence from HITS-CLIP, PMID 21572407 (1):
- UGT2B4 (UDP glucuronosyltransferase family 2 member B4)

Weak evidence from HITS-CLIP, PMID 22927820 (1):
MC2R

Weak evidence from HITS-CLIP, PMID 23313552 (5):
HBS1L ANGEL1 MIER3 DCAF16 ZNF708

Weak evidence from HITS-CLIP, PMID 23824327 (7):
- MSI1 (musashi RNA binding protein 1)
- CBX8 (chromobox 8)
- SAMD9L (sterile alpha motif domain containing 9 like)
- OSMR (oncostatin M receptor)
- MYO1H (myosin IH)
- TET3 (tet methylcytosine dioxygenase 3)
- TMED4 (transmembrane p24 trafficking protein 4)

Weak evidence from PAR-CLIP, PMID 20371350 (9):
CACNA1C, TRIM21, TMEM69, CCDC137, SP1, MIDN, ZNF703, CDT1, IL21R

Weak evidence from PAR-CLIP, PMID 21572407 (5):
MARCHF9 CSNK2A1 SKI VAT1 HAND1

Weak evidence from PAR-CLIP, PMID 22012620 (6):
- TRIM71 (tripartite motif containing 71)
- BCL11A (BCL11 transcription factor A)
- RPRD2 (regulation of nuclear pre-mRNA domain containing 2)
- FRK (fyn related Src family tyrosine kinase)
- SCIN (scinderin)
- HNRNPD (heterogeneous nuclear ribonucleoprotein D)

Weak evidence from PAR-CLIP, PMID 22100165 (7):
CNKSR3, DRAXIN, EMX1, GTPBP4, MRO, NCEH1, WBP1L

Weak evidence from PAR-CLIP, PMID 23446348 (7):
DYNAP FAM168A HNRNPUL1 MAPK1 NAGK POM121C YIPF4

Weak evidence from PAR-CLIP, PMID 23592263 (37):
- AEN (apoptosis enhancing nuclease)
- ALDH3B1 (aldehyde dehydrogenase 3 family member B1)
- AR (androgen receptor)
- AZIN1 (antizyme inhibitor 1)
- CIAPIN1 (cytokine induced apoptosis inhibitor 1)
- E2F3 (E2F transcription factor 3)
- EIF4H (eukaryotic translation initiation factor 4H)
- EPB41L4B (erythrocyte membrane protein band 4.1 like 4B)
- FEM1A (fem-1 homolog A)
- FXYD1 (FXYD domain containing ion transport regulator 1)
- HLA-A (major histocompatibility complex, class I, A)
- LCOR (ligand dependent nuclear receptor corepressor)
- MARCKSL1 (MARCKS like 1)
- MARK2 (microtubule affinity regulating kinase 2)
- MATCAP1 (microtubule associated tyrosine carboxypeptidase 1)
- MAX (MYC associated transcriptional regulator X)
- MRE11 (MRE11 double strand break repair nuclease)
- MRPL12 (mitochondrial ribosomal protein L12)
- PEDS1 (plasmanylethanolamine desaturase 1)
- PEDS1-UBE2V1 (PEDS1-UBE2V1 readthrough)
- PFKFB2 (6-phosphofructo-2-kinase/fructose-2,6-biphosphatase 2)
- POGZ (pogo transposable element derived with ZNF domain)
- PTPN14 (protein tyrosine phosphatase non-receptor type 14)
- RAC1 (Rac family small GTPase 1)
- RNF11 (ring finger protein 11)
- SERINC1 (serine incorporator 1)
- SGPL1 (sphingosine-1-phosphate lyase 1)
- SH3PXD2A (SH3 and PX domains 2A)
- SHOC2 (SHOC2 leucine rich repeat scaffold protein)
- STS (steroid sulfatase)
- TP53 (tumor protein p53)
- TPP1 (tripeptidyl peptidase 1)
- TRAM1 (translocation associated membrane protein 1)
- UBE2V1 (ubiquitin conjugating enzyme E2 V1)
- UNC5B (unc-5 netrin receptor B)
- VPS72 (vacuolar protein sorting 72 homolog)
- ZNF740 (zinc finger protein 740)

Weak evidence from PAR-CLIP, PMID 24398324 (1):
- SRCAP (Snf2 related CREBBP activator protein)

Weak evidence from PAR-CLIP, PMID 26701625 (29):
- ATXN1L (ataxin 1 like)
- CBX5 (chromobox 5)
- CFL1 (cofilin 1)
- CLDN4 (claudin 4)
- COPZ1 (coat protein complex I subunit zeta 1)
- ECE1 (endothelin converting enzyme 1)
- FKBP8 (FKBP prolyl isomerase 8)
- GLIS2 (GLIS family zinc finger 2)
- GTPBP2 (GTP binding protein 2)
- HIC2 (HIC ZBTB transcriptional repressor 2)
- HOXA7 (homeobox A7)
- HOXB6 (homeobox B6)
- MICOS10-NBL1 (MICOS10-NBL1 readthrough)
- NACC1 (nucleus accumbens associated 1)
- NBL1 (NBL1, DAN family BMP antagonist)
- NFIC (nuclear factor I C)
- NPLOC4 (NPL4 homolog, ubiquitin recognition factor)
- PTK7 (protein tyrosine kinase 7 (inactive))
- PYCR1 (pyrroline-5-carboxylate reductase 1)
- RALY (RALY heterogeneous nuclear ribonucleoprotein)
- RGP1 (RGP1 partner of RAB6A GEF complex)
- RHBDD1 (rhomboid domain containing 1)
- RHOC (ras homolog family member C)
- RPS6KA4 (ribosomal protein S6 kinase A4)
- SBF1 (SET binding factor 1)
- SH3GL1 (SH3 domain containing GRB2 like 1, endophilin A2)
- STK35 (serine/threonine kinase 35)
- TEX261 (testis expressed 261)
- ZBTB20 (zinc finger and BTB domain containing 20)

Weak evidence from PAR-CLIP, PMID 27292025 (10):
CRK, CYRIA, NDUFB11, NXPH3, PNPLA7, PTGIS, SPON2, TOR2A, TRMT112, USP2
